EC 2.7.1.232: levoglucosan kinase (BRENDA)

Protein:
- Alternaria alternata, Aspergillus niger, Aspergillus niger CBX-209, Aspergillus terreus, Buckleyzyma aurantiaca, Hannaella luteola, Papiliotrema flavescens, Papiliotrema laurentii, Penicillium herquei, Penicillium javanicum, Sporidiobolus salmonicolor, Lipomyces starkeyi, Lipomyces starkeyi YZ-215 [Bacik 2016, Zhuang 2002b, Xiong 2016, Lian 2016, Linger 2016]
- gene lgk; Aspergillus niger, Aspergillus terreus, Aspergillus niger CBX-209 [Xie 2005, Dai 2015, Zhuang 2002a]
- lgk; Lipomyces starkeyi [Dai 2015]
- B3VI55; Lipomyces starkeyi, Lipomyces starkeyi YZ-215 [Bacik 2016, Bacik 2015, Rother 2018]

Reaction and mechanism:
- ATP + 1,6-anhydro-beta-D-glucopyranose + H2O = ADP + 6-phospho-alpha-D-glucopyranose (catalytic mechanism, molecular docking, dynamics simulation); Lipomyces starkeyi, Aspergillus terreus [Dai 2015]
- ATP + 1,6-anhydro-beta-D-glucopyranose + H2O = ADP + 6-phospho-alpha-D-glucopyranose (the catalytic mechanism involves both cleavage of the 1,6-intramolecular linkage as well as phosphorylation); Sporidiobolus salmonicolor, Aspergillus terreus [Bacik 2016]
- ATP + 1,6-anhydro-beta-D-glucopyranose + H2O = ADP + 6-phospho-alpha-D-glucopyranose mechanism of 1,6-anhydro bond cleavage, the enzyme binds levoglucosan in two distinct orientations, in addition to cleavage of the 1,6-anhydro ring, the pyranose ring of the levoglucosan is opened when the anomeric carbon of levoglucosan migrates from its position in a 1C4 to a 4C1 conformation, increased conformational strain during this reaction results in the linear form of G6P as the initial product, which then equilibrates to a mixture of both anomeric forms, structure-function analysis, detailed overview; Lipomyces starkeyi [Bacik 2015]

Natural substrates and products:
- ATP + 1,6-anhydro-beta-D-glucopyranose + H2O -> ADP + 6-phospho-alpha-D-glucopyranose; Lipomyces starkeyi, Lipomyces starkeyi YZ-215 [Xiong 2016]
- ATP + 1,6-anhydro-beta-D-glucopyranose + H2O => ADP + alpha-D-glucose-6-phosphate; Lipomyces starkeyi [Rother 2018]
- ATP + levoglucosan + H2O -> ADP + D-glucopyranose 6-phosphate; Aspergillus niger, Sporidiobolus salmonicolor, Aspergillus terreus, Papiliotrema laurentii, Penicillium javanicum, Alternaria alternata, Buckleyzyma aurantiaca, Papiliotrema flavescens, Lipomyces starkeyi, Penicillium herquei, Hannaella luteola, Aspergillus niger CBX-209, Lipomyces starkeyi YZ-215 [Xie 2005, Bacik 2016, Bacik 2015, Dai 2015, Zhuang 2002a]
- ATP + levoglucosan + H2O -> ADP + D-glucopyranose 6-phosphate (direct formation of glucose 6-phosphate from levoglucosan in the presence of ATP and MgCl2); Aspergillus niger, Aspergillus niger CBX-209 [Zhuang 2002b]
- ATP + levoglucosan + H2O -> ADP + D-glucose 6-phosphate; Lipomyces starkeyi [Lian 2016, Linger 2016]

Substrates and products:
- enzme LGK shows specificity for the levoglucosan sugar, showing activity for only this anhydrosugar and no activity for galactosan or maltosan and only very weak activity for mannosan (1% relative activity) that also contain the same 1,6-anhydro intramolecular linkage as levoglucosan, demonstrating that the nature of the pyranose frame is also important for substrate recognition by enzyme LGK; Sporidiobolus salmonicolor [Bacik 2016]
- no enzymatic back reaction from alpha-D-glucose-6-phosphate and ADP is observed. The enzyme also shows no activity with ADP plus 6-phospho-alpha-D-glucopyranosyl fluoride or 6-phospho-D-glucal; Lipomyces starkeyi [Rother 2018]
- substrate specificity for levoglucosan, not only the structure of the intramolecular glucosidic linkage but also the configuration of the pyranose frame is specific for recognition by levoglucosan kinase; Aspergillus niger, Aspergillus niger CBX-209 [Zhuang 2002a]
- although the enzyme binds its sugar substrate in a similar orientation to the structurally related 1,6-anhydro-N-acetylmuramic acid kinase (AnmK, EC 2.7.1.170), it forms markedly fewer bonding interactions with the substrate. In this orientation, the sugar is in an optimal position to couple phosphorylation with ring cleavage. A second alternate binding orientation for levoglucosan is found, and in these structures, ADP binds with lower affinity, explaining the high Km of enzyme LGK for levoglucosan. LGK binds the reaction product ADP through multiple hydrogen bonds, including bonds between the adenyl moiety and Asp237, between the nucleotide ribose and Asp221, and between the ADP phosphates and protein residues Ser24, Gly189, and Gly328, mechanism of 1,6-anhydro bond cleavage, overview; products: (not stated); Lipomyces starkeyi, Lipomyces starkeyi YZ-215 [Bacik 2015]
- ATP + 1,6-anhydro-beta-D-glucopyranose + H2O => ADP + alpha-D-glucose-6-phosphate (1,6-anhydro-beta-D-glucopyranose is levoglucosan. The enzyme is highly specific for levoglucosan); Lipomyces starkeyi [Rother 2018]
- ATP + levoglucosan + H2O -> ADP + D-glucopyranose 6-phosphate; Lipomyces starkeyi, Lipomyces starkeyi YZ-215 [Bacik 2015]
- ATP + levoglucosan + H2O -> ADP + D-glucopyranose 6-phosphate (product: FAB-mass spectrometric method for product identification); Aspergillus niger, Aspergillus niger CBX-209 [Zhuang 2002a]
- ATP + levoglucosan + H2O -> ADP + D-glucopyranose 6-phosphate (product: reaction products ADP and glucose 6-phosphate are measured by a pyruvatekinase/lactate dehydrogenase coupling system as well as through the use of 14C labeled levoglucosan and thin layer chromatography techniques); Sporidiobolus salmonicolor, Aspergillus terreus [Bacik 2016]
- ATP + levoglucosan + H2O -> ADP + D-glucopyranose 6-phosphate (structure-function analysis and reaction mechanism); Lipomyces starkeyi, Lipomyces starkeyi YZ-215 [Bacik 2016]
- ATP + levoglucosan + H2O in addition to the canonical kinase phosphotransfer reaction, the conversion requires cleavage of the 1,6-anhydro ring to allow ATP-dependent phosphorylation of the sugar O6 atom; products: ADP + D-glucopyranose 6-phosphate; Lipomyces starkeyi, Lipomyces starkeyi YZ-215 [Bacik 2015]

Cofactors:
- ATP; Aspergillus niger, Sporidiobolus salmonicolor, Aspergillus terreus, Papiliotrema laurentii, Penicillium javanicum, Alternaria alternata, Buckleyzyma aurantiaca, Papiliotrema flavescens, Lipomyces starkeyi, Penicillium herquei, Hannaella luteola [Xie 2005, Bacik 2016, Bacik 2015, Dai 2015, Zhuang 2002a, Zhuang 2002b]

Metals and ions:
- Mg2+ (10 mM used in assay conditions); Lipomyces starkeyi [Xiong 2016]
- Mg2+ (required); Aspergillus niger, Sporidiobolus salmonicolor, Aspergillus terreus, Papiliotrema laurentii, Penicillium javanicum, Alternaria alternata, Buckleyzyma aurantiaca, Papiliotrema flavescens, Penicillium herquei, Hannaella luteola, Lipomyces starkeyi [Xie 2005, Bacik 2016, Dai 2015, Zhuang 2002a, Zhuang 2002b]
- Mg2+ (the enzyme contains two Mg2+ ions. Using 4 and 8 mM Mg2+, the activity is highest at a Mg2+/ATP ratio of 2 and drastically drops if the ratio is less than 1. Employing a constant ATP concentration (2.5 mM), the enzyme activity increases with the Mg2+ concentration until a Mg2+/ATP ratio of 8 is reached at 20 mM MgCl2); Lipomyces starkeyi [Rother 2018]
- Mg2+ (the enzyme requires Mg2+ or Mn2+, apparent binding of two magnesium ions in the active site showing ideal octahedral binding of the metals. The first of the bound metals, designated M1, forms an electrostatic interaction with the beta-phosphate, and its positioning suggests that it plays a direct role in phosphoryl transfer. The second of these metals, designated M2, likely plays a key role in coordinating the position of the alpha- and beta-phosphates since it binds to both of these phosphates, although a role in modulation of electrostatic charges is also plausible); Lipomyces starkeyi [Bacik 2016]
- Mg2+ required, the enzyme binds two magnesium ions in the active site, four manganese atoms in the dimeric structure, that are additionally coordinated with the nucleotide and water molecules to result in ideal octahedral coordination. The magnesium ions are observed in ideal octahedral coordination with Glu362 and Asp26, several water molecules, and the ADP, overview. The first of the bound metals, designated M1, forms an electrostatic interaction with the beta-phosphate, and its positioning suggests that it plays a direct role in phosphoryl transfer. The second of these metals, designated M2, likely plays a role in coordinating the position of the alpha- and beta-phosphates because it binds to both of these phosphates, whereas a role in modulation of electrostatic charges is also plausible; Lipomyces starkeyi [Bacik 2015]
- Mn2+ (the enzyme requires Mg2+ or Mn2+, apparent binding of two magnesium ions in the active site showing ideal octahedral binding of the metals. The first of the bound metals, designated M1, forms an electrostatic interaction with the beta-phosphate, and its positioning suggests that it plays a direct role in phosphoryl transfer. The second of these metals, designated M2, likely plays a key role in coordinating the position of the alpha- and beta-phosphates since it binds to both of these phosphates, although a role in modulation of electrostatic charges is also plausible); Lipomyces starkeyi [Bacik 2016]

Inhibitors (-):
- ADP; Aspergillus niger [Bacik 2016]
- ADP (competitive inhibition); Aspergillus niger [Zhuang 2002a]
- ADP (strong competitive inhibitor against ATP); Lipomyces starkeyi [Rother 2018]
- D-Glucose-6-phosphate; Lipomyces starkeyi [Rother 2018]
- gentiobiose (a non-competitive inhibitor); Sporidiobolus salmonicolor [Bacik 2016]
- Mg-ADP (competitive inhibition); Sporidiobolus salmonicolor [Bacik 2016]
- Tris; Lipomyces starkeyi [Bacik 2016]

Ki:
- 0.2 mM for ADP (pH 9.3, 30°C); Aspergillus niger [Zhuang 2002a]
- 0.45 mM for ADP (at pH 7.8 and 30°C); Lipomyces starkeyi [Rother 2018]
- 48 mM for Tris (pH 9.0, 30°C); Lipomyces starkeyi [Bacik 2016]
- 56 mM for D-Glucose-6-phosphate (at pH 7.8 and 30°C); Lipomyces starkeyi [Rother 2018]

IC50:
- 0.015 mM for Mg-ADP (pH and temperature not specified in the publication); Sporidiobolus salmonicolor [Bacik 2016]
- 0.05 mM for gentiobiose (pH and temperature not specified in the publication); Sporidiobolus salmonicolor [Bacik 2016]
- 0.2 mM for ADP (pH 9.3, 30°C); Aspergillus niger [Bacik 2016]

KM:
- 0.19 mM for ATP (pH and temperature not specified in the publication); Sporidiobolus salmonicolor [Bacik 2016]
- 0.2-0.68 mM for ATP (pH 9.0, 30°C); Lipomyces starkeyi [Bacik 2016]
- 0.21 mM for ATP (pH and temperature not specified in the publication); Penicillium herquei [Bacik 2016]
- 0.25 mM for ATP (pH 9.3, 30°C); Aspergillus niger [Bacik 2016, Zhuang 2002a]
- 0.29 mM for ATP (pH and temperature not specified in the publication); Penicillium javanicum, Papiliotrema flavescens [Bacik 2016]
- 0.3 mM for ATP (pH and temperature not specified in the publication); Papiliotrema laurentii, Alternaria alternata, Buckleyzyma aurantiaca [Bacik 2016]
- 0.35 mM for ATP (pH and temperature not specified in the publication); Hannaella luteola [Bacik 2016]
- 1 mM for ATP (at pH 7.8 and 30°C); Lipomyces starkeyi [Rother 2018]
- 102 mM for 1,6-anhydro-beta-D-glucopyranose (pH and temperature not specified in the publication); Buckleyzyma aurantiaca [Bacik 2016]
- 119 mM for 1,6-anhydro-beta-D-glucopyranose (pH and temperature not specified in the publication); Lipomyces starkeyi [Bacik 2016]
- 177 mM for 1,6-anhydro-beta-D-glucopyranose (at pH 7.8 and 30°C); Lipomyces starkeyi [Rother 2018]
- 48 mM for 1,6-anhydro-beta-D-glucopyranose (pH and temperature not specified in the publication); Penicillium herquei [Bacik 2016]
- 56 mM for 1,6-anhydro-beta-D-glucopyranose (pH and temperature not specified in the publication); Penicillium javanicum [Bacik 2016]
- 60 mM for 1,6-anhydro-beta-D-glucopyranose (pH 9.3, 30°C); Aspergillus niger [Bacik 2016]
- 68.6-105.3 mM for 1,6-anhydro-beta-D-glucopyranose (pH 9.0, 30°C); Lipomyces starkeyi [Bacik 2016]
- 70 mM for 1,6-anhydro-beta-D-glucopyranose (pH and temperature not specified in the publication); Alternaria alternata [Bacik 2016]
- 71.2 mM for 1,6-anhydro-beta-D-glucopyranose (pH 9.3, 30°C); Aspergillus niger [Bacik 2016, Zhuang 2002a]
- 80 mM for 1,6-anhydro-beta-D-glucopyranose (pH and temperature not specified in the publication); Papiliotrema flavescens [Bacik 2016]
- 84 mM for 1,6-anhydro-beta-D-glucopyranose (pH and temperature not specified in the publication); Papiliotrema laurentii [Bacik 2016]
- 85 mM for 1,6-anhydro-beta-D-glucopyranose (pH and temperature not specified in the publication); Sporidiobolus salmonicolor [Bacik 2016]
- 95 mM for 1,6-anhydro-beta-D-glucopyranose (pH and temperature not specified in the publication); Hannaella luteola [Bacik 2016]

Function:
- three dimensional structure analysis, comparison of structure and mechanism with 1,6-anhydro-N-acetylmuramic acid kinase and AnmK-like enzymes, overview; Lipomyces starkeyi [Bacik 2016]
- three dimensional structure analysis, comparison with 1,6-anhydro-N-acetylmuramic acid kinase and AnmK-like enzymes, overview; Lipomyces starkeyi [Dai 2015]
- evolution (phylogenetic analysis and comparison of 1,6-anhydro-N-acetylmuramic acid kinase with levoglucan kinase and AnmK-like enzymes, molecular docking, dynamics simulation, and homology modelling, overview. AnmK and LGK are conserved proteins, and 187Asp, 212Asp are enzymatic residues, respectively); Aspergillus terreus [Dai 2015]
- evolution (phylogenetic analysis and comparison of levoglucan kinase with 1,6-anhydro-N-acetylmuramic acid kinase and AnmK-like enzymes, molecular docking, dynamics simulation, and homology modelling, overview. AnmK and LGK are conserved proteins, and 187Asp, 212Asp are enzymatic residues, respectively); Lipomyces starkeyi [Dai 2015]

Source tissue:
- inductive synthesis of levoglucosan kinase, the organism grows well on levoglucosan as sole carbon source, fermenting it into citric acid with a yield comparable to that on glucose; Aspergillus niger [Zhuang 2002b]

Variants:
- LGK derived from Lipomyces starkeyi is an interesting target for efforts in advanced protein engineering, single-site saturation mutagenesis coupled with selection of the LGK variants using deep sequencing approaches is used to develop LGK constructs with enhanced thermal stability and catalytic efficiency; Lipomyces starkeyi [Bacik 2016]

Subunits:
- x * 56000, SDS-PAGE; Aspergillus niger [Zhuang 2002a]

Molecular weight:
- 56000 Da (x * 56000, SDS-PAGE); Aspergillus niger [Zhuang 2002a]
- 75000 Da (gel filtration); Aspergillus niger [Xie 2005]

pH optimum:
- 8; Lipomyces starkeyi [Rother 2018]
- 9; Lipomyces starkeyi [Bacik 2016]
- 9.3; Aspergillus niger [Xie 2005, Bacik 2016, Zhuang 2002a]

Temperature optimum:
- 30 assay at; Lipomyces starkeyi [Bacik 2015]
- 30 °C; Aspergillus niger, Lipomyces starkeyi [Xie 2005, Bacik 2016, Zhuang 2002a]

pH stability:
- 6-10 (partly purified enzyme, stable at); Aspergillus niger [Zhuang 2002a]
- 6-10 (recombinant enzyme, stable at); Aspergillus niger [Bacik 2016]
- 7-10 (stable at); Aspergillus niger [Bacik 2016]

Thermal stability:
- levoglucosan can protect the enzyme from thermal inactivation; Aspergillus niger [Zhuang 2002a]
- 25-37 °C (at 30°C and pH 7.5, all enzyme activity is lost within 2 h. A temperature decrease to 25°C and the addition of 1 mg/ml bovine serum albumin enhance the enzyme's half-life to approximately 4 h. The enzyme's melting temperature is 37°C); Lipomyces starkeyi [Rother 2018]
- 5-30 °C (stable at, activity drops off sharply between 30°C and 40°C); Aspergillus niger [Bacik 2016]

Storage:
- -20°C, partly purified enzyme, stable at; Aspergillus niger [Zhuang 2002a]
- -20°C, recombinant enzyme, stable at; Aspergillus niger [Bacik 2016]

Crystal structure:
- purified recombinant enzyme, hanging drop vapor diffusion method, dimeric enzyme: mixing of equal volumes of 7 mg/ml protein in 50 mM NaCl, 2 mM ADP, 4 mM MgCl2, 0.5mM TCEP, and 20mM Tris, pH 7.5, with reservoir solution containing 18% PEG 4000, 100 mM sodium acetate, 100 mM Tris, pH 7.2, for the free enzyme and with reservoir solution containing 50 mM NaCl, 2 mM ADP, 4 mM MgCl2, 0.5 mM TCEP, 1 mM aluminum nitrate, 10 mM sodium fluoride, 20 mM Tris, pH 7.5, for the complexed enzyme. Monomeric enzyme: 9 mg/ml protein in 50 mM NaCl, 0.5 mM TCEP, 20 mM Tris, pH 7.5, and 200 mM levoglucosan is mixed with reservoir buffer containing 1.8 M ammonium sulfate, HEPES, pH 7.0, and 100 mM sodium acetate for th free enzyme, and 25 mg/ml protein in 100 mM NaCl, 0.5 mM TCEP, 20 mM Tris, pH 7.5, 2 mM ADP, 4 mM MgCl2, 1 mM aluminum nitrate, and 10 mM sodium fluoride, with reservoir buffer containing 1.3 M sodium malonate, 93 mM Bis-Tris propane, pH 7.0, for the complexed enzyme, soaking of resultant crystals in the drop with 200 mM levoglucosan. X-ray diffraction structure determination and analysis at 1.5-2.0 A resolution; Lipomyces starkeyi [Bacik 2015]

Cloning:
- expressed in Escherichia coli BL21(DE3) cells; Lipomyces starkeyi [Rother 2018]
- expressed in Escherichia coli LJS1 cells; Lipomyces starkeyi [Lian 2016]
- expressed in Pseudomonas putida strain KT2440; Lipomyces starkeyi [Linger 2016]
- expressed in Rhodococcus jostii strain RHA1; Lipomyces starkeyi [Xiong 2016]
- functional recombinant expression in Escherichia coli strain BL21(DE3) GOLD, introduced into ethanologenic Escherichia coli by chromosome integration; Lipomyces starkeyi [Bacik 2015]
- gene lgk, DNA and amino acid seuence determination and analysis, sequence comparisons, recombinant expression in Saccharomyces cerevisiae strain H158 from pasmid pAJ401; Aspergillus niger [Xie 2005]
- gene lgk, phylogenetic analysis and tree; Lipomyces starkeyi, Aspergillus terreus [Dai 2015]
- gene lgk, recombinant expression in Escherichia coli strain DH5alpha; Aspergillus niger [Zhuang 2002a]
- recombinant expression in Escherichia coli; Aspergillus niger, Lipomyces starkeyi [Bacik 2016]

Purification:
- native enzyme by ion exchange chromatography; Sporidiobolus salmonicolor, Aspergillus terreus [Bacik 2016]
- native enzyme partially by ammonium sulfate fractionation and anion exchange chromatography; Aspergillus niger [Xie 2005]
- native enzyme to apparent homogeneity by using a combination of seven purification steps; Aspergillus niger [Zhuang 2002a]
- native enzymepartially by ammonium sulfate fractionation and ion exchange chromatography; Aspergillus niger [Zhuang 2002b]
- recombinant enzyme from Escherichia coli strain BL21(DE3) GOLD by metal affinity chromatography, gel filtration, and ultrafiltration; Lipomyces starkeyi [Bacik 2015]

Names used:
- levoglucosan kinase; Lipomyces starkeyi [Bacik 2015, Dai 2015]
- LGK; Aspergillus niger, Sporidiobolus salmonicolor, Aspergillus terreus, Papiliotrema laurentii, Penicillium javanicum, Alternaria alternata, Buckleyzyma aurantiaca, Papiliotrema flavescens, Lipomyces starkeyi, Penicillium herquei, Hannaella luteola [Xie 2005, Bacik 2016, Bacik 2015, Dai 2015, Zhuang 2002a, Zhuang 2002b, Rother 2018, Xiong 2016, Lian 2016, Linger 2016]

pH Optimum:
- 7.6 9 assay at; Lipomyces starkeyi [Bacik 2015]

References:
[Xie 2005] Xie, H.; Zhuang, X.; Zhang, H.; Bai, Z.; Qi, H. Screening and identification of the levoglucosan kinase gene (lgk) from Aspergillus niger by LC-ESI-MS/MS and RT-PCR (2005), FEMS Microbiol. Lett., 251, 313-319.
[Bacik 2016] Bacik, J.P.; Jarboe, L.R. Bioconversion of anhydrosugars: emerging concepts and strategies (2016), IUBMB Life, 68, 700-708.
[Bacik 2015] Bacik, J.P.; Klesmith, J.R.; Whitehead, T.A.; Jarboe, L.R.; Unkefer, C.J.; Mark, B.L.; Michalczyk, R. Producing glucose 6-phosphate from cellulosic biomass: structural insights into levoglucosan bioconversion (2015), J. Biol. Chem., 290, 26638-26648.
[Dai 2015] Dai, J.; Qu, H.; Yu, Z.; Yang, J.; Zhang, H. Computational analysis of AnmK-like kinase: New insights into the cell wall metabolism of fungi (2015), J. Theor. Biol., 379, 59-65.
[Zhuang 2002a] Zhuang, X.; Zhang, H. Identification, characterization of levoglucosan kinase, and cloning and expression of levoglucosan kinase cDNA from Aspergillus niger CBX-209 in Escherichia coli (2002), Protein Expr. Purif., 1, 71-81.
[Zhuang 2002b] Zhuang, X.L.; Zhang, H.X. Characterization of inductive synthesis of levoglucosan kinase by a combined strategy of enzymological and fast atom bombardment mass spectrometric analysis (2002), Sheng Wu Gong Cheng Xue Bao, 5, 583-587.
[Rother 2018] Rother, C.; Gutmann, A.; Gudiminchi, R.; Weber, H.; Lepak, A.; Nidetzky, B. Biochemical characterization and mechanistic analysis of the levoglucosan kinase from Lipomyces starkeyi (2018), ChemBioChem, 19, 596-603 .
[Xiong 2016] Xiong, X.; Lian, J.; Yu, X.; Garcia-Perez, M.; Chen, S. Engineering levoglucosan metabolic pathway in Rhodococcus jostii RHA1 for lipid production (2016), J. Ind. Microbiol. Biotechnol., 43, 1551-1560 .
[Lian 2016] Lian, J.; McKenna, R.; Rover, M.R.; Nielsen, D.R.; Wen, Z.; Jarboe, L.R. Production of biorenewable styrene utilization of biomass-derived sugars and insights into toxicity (2016), J. Ind. Microbiol. Biotechnol., 43, 595-604 .
[Linger 2016] Linger, J.G.; Hobdey, S.E.; Franden, M.A.; Fulk, E.M.; Beckham, G.T. Conversion of levoglucosan and cellobiosan by Pseudomonas putida KT2440 (2016), Metab. Eng. Commun., 3, 24-29 .